GMP biosynthesis in Lactobacillus acidophilus (strain ATCC 700396 / NCK56 / N2 / NCFM)

Class: Purine metabolism

Sub-pathway: GMP from XMP (L-Gln route)
Step 1 of 1: GMP synthase [glutamine-hydrolyzing], gene guaA (LBA0245), UniProt Q5FMD6, EC 6.3.5.2
  XMP + L-glutamine + ATP + H2O = GMP + L-glutamate + AMP + diphosphate + 2 H(+) [RHEA:11680]
  Function: Catalyzes the synthesis of GMP from XMP.
  Evidence for the pathway: by sequence model
